Pathway figure: Stiffness of Nanoparticulate Mineralized Collagen Scaffolds Triggers Osteogenesis via Mechanotransduction and Canonical Wnt Signaling
Paper: Stiffness of Nanoparticulate Mineralized Collagen Scaffolds Triggers Osteogenesis via Mechanotransduction and Canonical Wnt Signaling. Qi Zhou, et al. Macromol Biosci. ;21(3):e2000370-e2000370. PMC7977493, F8
Automatic matches of the figure's words to Homo sapiens gene names (unchecked): SMAD5, SMAD1, APC, CTD, RUNX2, RHO

Caption: Model of MC-GAG mediated osteogenic differentiation pathways. Mechanical signals, such as stiffness, from MC-GAG contribute to inducing differentiation of osteoprogenitors in a manner that requires 1A) activation of YAP/TAZ resulting in 1B) the activation of β-catenin. In contrast, osteogenic differentiation downstream of activation of the canonical BMPR signaling pathway occurs in a YAP/TAZ-independent manner on MC-GAG (2), suggesting that this pathway is activated via a nonmechanical trigger.
